HIS5 (SGD:S000001378)
GO-CAM causal activity model. Organism: Saccharomyces cerevisiae S288C.

Annotated activities:
- HIS5 has L-histidinol-phosphate:2-oxoglutarate transaminase activity [mutant phenotype: PMID 14190241]
- HIS5 acts in L-histidine biosynthetic process [mutant phenotype: PMID 14190241]
Other statements:
- HIS5 (located in cytoplasm) [high throughput direct assay: PMID 14562095]